benzyloxycarbonyl-alanyl-glutamyl-valyl-aspartic acid fluoromethyl ketone
Homo sapiens, Comparative Toxicogenomics Database, MeSH C470795

Benzyloxycarbonyl-alanyl-glutamyl-valyl-aspartic acid fluoromethyl ketone results in decreased activity of protein:
- CASP10 (PMID 19561642)

Interactions in context:
- [benzyloxycarbonyl-alanyl-glutamyl-valyl-aspartic acid fluoromethyl ketone results in decreased activity of CASP10 protein] which results in decreased susceptibility to Resveratrol (PMID 19561642)
